Reaction: 1,2-Diacyl-sn-glycerol(16:1(9Z)/20:5(5Z,8Z,11Z,14Z,17Z)) (MNXM1091529) + Phosphatidylcholine(14:0/16:1(9Z)) (MNXM1093704) = 1-14:0-2-lysophosphatidylcholine (MNXM1091648) + Triacylglycerol (16:1(9Z)/20:5(5Z,8Z,11Z,14Z,17Z)/16:1(9Z)) (MNXM1094203)
Not balanced or not checked.

The same reaction in each source database:
- BiGG: 1-14:0-2-lysophosphatidylcholine + Triacylglycerol (16:1(9Z)/20:5(5Z,8Z,11Z,14Z,17Z)/16:1(9Z)) = 1,2-Diacyl-sn-glycerol(16:1(9Z)/20:5(5Z,8Z,11Z,14Z,17Z)) + Phosphatidylcholine(14:0/16:1(9Z))

Names: Phospholipid: diacylglycerol acyltransferase (16:1(9Z)/20:5(5Z,8Z,11Z,14Z,17Z)/16:1(9Z))

Source identifiers: BiGG PLDAGAT_HDE_EPA_HDE_PC_1_c
MetaNetX MNXR161292
